# phosphatidylinositol 3,4,5-trisphosphate-dependent Rac exchanger 2 protein
KEGG ortholog K17588
Symbol: PREX2

Functional classification
- KEGG Orthology (KO) > Brite Hierarchies > Protein families: metabolism > Protein phosphatases and associated proteins
- Protein phosphatases and associated proteins > Protein serine/threonine phosphatases > Phosphoprotein phosphatases (PPPs) > Protein phosphatase-1 > PP1-interacting proteins (PIPs)

Genes in model organisms
- Homo sapiens (human): PREX2
- Mus musculus (house mouse): Prex2
- Danio rerio (zebrafish): prex2

Cross-references
- GO: 0030676

References
- Joseph RE and Norris FA. Substrate specificity and recognition is conferred by the pleckstrin homology domain of the Dbl family guanine nucleotide exchange factor P-Rex2. J Biol Chem 280:27508-12 (2005) PMID:15897194
